MNXR181764: aldehyde dehydrogenase [NAD(P)+]

Reaction: NADH + (9Z,12Z)-octadeca-9,12-dien-6-ynoic acid = cis-9-octadecenal + NAD(+) + H2O
Not balanced or not checked.
Compounds:
- NADH (MNXM10; chebi:57945), C21H27N7O14P2, charge -2, SMILES NC(=O)C1=CN([C@@H]2O[C@H](COP(=O)([O-])OP(=O)([O-])OC[C@H]3O[C@@H](N4C=NC5=C4N=CN=C5N)[C@H](O)[C@@H]3O)[C@@H](O)[C@H]2O)C=CC1
- (9Z,12Z)-octadeca-9,12-dien-6-ynoic acid (MNXM15100; chebi:86506), C18H28O2, charge 0, SMILES CCCCC/C=C\C/C=C\CC#CCCCCC(=O)O
- cis-9-octadecenal (MNXM737572; metacycM:CPD-12667), C18H34O, charge 0, SMILES CCCCCCCC/C=C\CCCCCCCC=O
- NAD(+) (MNXM8; chebi:57540), C21H26N7O14P2, charge -1, SMILES NC(=O)C1=CC=C[N+]([C@@H]2O[C@H](COP(=O)([O-])OP(=O)([O-])OC[C@H]3O[C@@H](N4C=NC5=C4N=CN=C5N)[C@H](O)[C@@H]3O)[C@@H](O)[C@H]2O)=C1
- H2O (WATER; mnx:WATER), H2O, charge 0, SMILES [H]O[H]
EC numbers: 1.2.1.5 (aldehyde dehydrogenase [NAD(P)(+)])

The same reaction in each source database:
- ModelSEED rxn36447 (aldehyde dehydrogenase [NAD(P)+]; ALDEHYDE-DEHYDROGENASE-NADORNOP+-RXN.c.metaexp.CPD-12652_CPD-12667_NAD_NADH; ALDH; aldehyde:NAD(P)+ oxidoreductase): H2O + NAD + 9-octadecenal = NADH + 8 H+ + 9,12-(Z,Z)-octadecadien-6-ynoate
